Ligand: paltusotine
Type: synthetic organic, approved drug

Targets:
1. SST2 receptor [SSTR2] (agonist; pEC50 9.6; human; PMID 36655128)
2. SST2 receptor [Sstr2] (agonist; pEC50 8.9; rat; PMID 36655128)